Receptor: E9PXZ3
Organism: Mus musculus

Ligands in cell-cell communication lists:
- Col2a1 (Collagen alpha-1(II) chain): listed by OmniPath ligrecextra; stimulation; PMID 9685391